Curated chemical-gene interactions, Comparative Toxicogenomics Database
Organism: Mus musculus

The compound results in increased expression of mRNA:
- Sirt1 (PMID 21933665)

Interactions in context:
- [BRL 37344 binds to and results in increased activity of ADRB3 protein] which results in increased abundance of the compound (PMID 20930473)
- the compound inhibits the reaction [PPARGC1A protein promotes the reaction [Pregnenolone Carbonitrile results in increased expression of CYP3A11 mRNA]] (PMID 21933665)
- SIRT1 mRNA affects the reaction [the compound inhibits the reaction [PPARGC1A protein promotes the reaction [Pregnenolone Carbonitrile results in increased expression of CYP3A11 mRNA]]] (PMID 21933665)
- [the compound co-treated with Uridine co-treated with Ethidium] inhibits the reaction [Rotenone inhibits the reaction [arsenite results in increased expression of ERO1A protein]] (PMID 37659621)
- IDH2 protein mutant form results in increased abundance of the compound (PMID 27469509)
- Triazines inhibits the reaction [IDH2 protein mutant form results in increased abundance of the compound] (PMID 27469509)
- IL22 protein inhibits the reaction [the compound results in increased abundance of Glucose] (PMID 26064446)
- [amyloid beta-protein (1-42) binds to MAPT protein] which results in decreased abundance of the compound (PMID 39172838)
- PF-06840003 inhibits the reaction [[amyloid beta-protein (1-42) binds to MAPT protein] which results in decreased abundance of the compound] (PMID 39172838)
- [NR1I2 protein affects the susceptibility to Pregnenolone Carbonitrile] which affects the abundance of the compound (PMID 38971454)
- PDK4 affects the abundance of the compound (PMID 21182459)
- [PDK4 affects the abundance of the compound] which results in increased expression of SIRT1 (PMID 21182459)
- the compound inhibits the reaction [Palmitates results in decreased expression of SLC2A4 mRNA] (PMID 21802492)

Effects on cell and tissue processes:
- the compound inhibits the reaction [Iodoacetic Acid results in decreased ATP biosynthetic process], in NIH 3T3 Cells (PMID 19923925)
- Carbonyl Cyanide p-Trifluoromethoxyphenylhydrazone inhibits the reaction [Oligomycins inhibits the reaction [[Veratridine co-treated with the compound] results in increased cellular respiration]], in Brain, Synaptosomes, Mitochondria (PMID 27545309)
- Oligomycins inhibits the reaction [[Veratridine co-treated with the compound] results in increased cellular respiration], in Brain, Synaptosomes, Mitochondria (PMID 27545309)
- [Rotenone co-treated with Antimycin A] inhibits the reaction [Carbonyl Cyanide p-Trifluoromethoxyphenylhydrazone inhibits the reaction [Oligomycins inhibits the reaction [[Veratridine co-treated with the compound] results in increased cellular respiration]]], in Brain, Synaptosomes, Mitochondria (PMID 27545309)
- [Veratridine co-treated with the compound] results in increased cellular respiration, in Brain, Synaptosomes, Mitochondria (PMID 27545309)
- [Oleic Acid co-treated with the compound] results in decreased cytochrome-c oxidase activity, in Liver, Mitochondria (PMID 31340670)
- Oleic Acid promotes the reaction [[[Vehicle Emissions results in increased abundance of Particulate Matter] which co-treated with the compound] results in decreased cytochrome-c oxidase activity], in Liver, Mitochondria (PMID 31340670)
- [[Vehicle Emissions results in increased abundance of Particulate Matter] which co-treated with the compound] results in decreased cytochrome-c oxidase activity, in Liver, Mitochondria (PMID 31340670)
- the compound promotes the reaction [Sodium Glutamate results in increased gluconeogenesis], in Plasma (PMID 28708105)
- Resveratrol inhibits the reaction [the compound promotes the reaction [Sodium Glutamate results in increased gluconeogenesis]], in Plasma (PMID 28708105)
- [1,3-butadiene affects glycolytic process] which results in increased abundance of the compound, in Lung (PMID 34648870)
- celastrol inhibits the reaction [[Dietary Fats affects glycolytic process] which results in decreased abundance of the compound], in Quadriceps Muscle (PMID 35679966)
- [Dietary Fats affects glycolytic process] which results in decreased abundance of the compound, in Quadriceps Muscle (PMID 35679966)
- [Oleic Acid co-treated with the compound] results in increased NADH dehydrogenase (ubiquinone) activity, in Liver, Mitochondria (PMID 31340670)
- [Vehicle Emissions results in increased abundance of Particulate Matter] inhibits the reaction [[Oleic Acid co-treated with the compound] results in increased NADH dehydrogenase (ubiquinone) activity], in Liver, Mitochondria (PMID 31340670)
- Butylhydroxybutylnitrosamine inhibits the reaction [[the compound co-treated with malic acid] results in increased positive regulation of mitochondrial ATP synthesis coupled electron transport], in Mitochondria, Liver (PMID 22095756)
- [the compound co-treated with malic acid] results in increased positive regulation of mitochondrial ATP synthesis coupled electron transport, in Mitochondria, Liver (PMID 22095756)
- Butylhydroxybutylnitrosamine inhibits the reaction [[the compound co-treated with malic acid] results in increased positive regulation of mitochondrial membrane potential], in Mitochondria, Liver (PMID 22095756)
- [the compound co-treated with malic acid] results in increased positive regulation of mitochondrial membrane potential, in Mitochondria, Liver (PMID 22095756)
- Butylhydroxybutylnitrosamine promotes the reaction [[the compound co-treated with malic acid] results in increased positive regulation of oxygen metabolic process], in Mitochondria, Liver (PMID 22095756)
- Butylhydroxybutylnitrosamine promotes the reaction [[[the compound co-treated with malic acid] results in increased positive regulation of oxygen metabolic process] which results in increased reduction of Oxygen], in Mitochondria, Liver (PMID 22095756)
- [the compound co-treated with malic acid] results in increased positive regulation of oxygen metabolic process, in Mitochondria, Liver (PMID 22095756)
- [[the compound co-treated with malic acid] results in increased positive regulation of oxygen metabolic process] which results in increased reduction of Oxygen, in Mitochondria, Liver (PMID 22095756)
- [aroclor 1260 affects pyruvate metabolic process] which results in increased abundance of the compound, in Plasma (PMID 33788613)
- [decabromodiphenyl ethane affects pyruvate metabolic process] which results in increased abundance of the compound, in Liver (PMID 35817173)
- [Dietary Fats affects pyruvate metabolic process] which results in decreased abundance of the compound, in Serum (PMID 33070067)
- [difenoconazole affects pyruvate metabolic process] which results in increased abundance of the compound, in Liver (PMID 34425431)
- EGF protein inhibits the reaction [[aroclor 1260 affects pyruvate metabolic process] which results in increased abundance of the compound], in Plasma (PMID 33788613)
- [endosulfan sulfate affects pyruvate metabolic process] which results in decreased abundance of the compound, in Serum (PMID 33070067)
- [[lead acetate results in increased abundance of Lead] which affects pyruvate metabolic process] which results in decreased abundance of the compound, in Testis (PMID 34508822)
- [Lead affects pyruvate metabolic process] which results in increased abundance of the compound, in Liver (PMID 29529432)
- [N-(1,3-dimethylbutyl)-N'-phenyl-1,4-phenylenediamine affects pyruvate metabolic process] which results in increased abundance of the compound, in Liver (PMID 36716866)
- [N-(1,3-dimethylbutyl)-N'-phenyl-p-phenylenediamine quinone affects pyruvate metabolic process] which results in increased abundance of the compound, in Liver (PMID 36716866)
- [procymidone affects pyruvate metabolic process] which results in decreased abundance of the compound, in Liver (PMID 33246813)
- [[procymidone co-treated with tetrachloroisophthalonitrile] affects pyruvate metabolic process] which results in decreased abundance of the compound, in Liver (PMID 33246813)
- [tetrachloroisophthalonitrile affects pyruvate metabolic process] which results in decreased abundance of the compound, in Liver (PMID 33246813)
- [Zinc Acetate results in increased abundance of Zinc] inhibits the reaction [[[lead acetate results in increased abundance of Lead] which affects pyruvate metabolic process] which results in decreased abundance of the compound], in Testis (PMID 34508822)
- [cyanoginosin LR affects regulation of carbohydrate metabolic process] which results in increased abundance of the compound, in Serum (PMID 26984711)
- [cyanoginosin LR affects regulation of carbohydrate metabolic process] which results in increased abundance of the compound, in Liver (PMID 26984711)
- [aristolochic acid I affects regulation of primary metabolic process] which results in decreased abundance of the compound, in Testis (PMID 31009690)
- [[bisphenol A co-treated with sodium arsenite] affects regulation of primary metabolic process] which results in decreased abundance of the compound, in Serum (PMID 30208560)
- [diosbulbin B results in increased response to chemical] which affects the abundance of the compound, in Liver (PMID 32148032)
- [Oleic Acid co-treated with the compound] results in decreased succinate dehydrogenase (ubiquinone) activity, in Liver, Mitochondria (PMID 31340670)
- [sodium arsenite affects tricarboxylic acid cycle] which results in decreased abundance of the compound, in Serum (PMID 25367288)
- [Oleic Acid co-treated with the compound] results in decreased ubiquinol-cytochrome-c reductase activity, in Liver, Mitochondria (PMID 31340670)

Compound: Pyruvic Acid (MeSH D019289)
